MNXR109464: 4-methylmuconolactone lyase (decyclizing)

Reaction: H(+) (MNXM1) + 4-methylmuconolactone (MNXM3182) = 3-methyl-cis,cis-muconic acid (MNXM4989)
Mass and charge balanced.
Compounds:
- H(+) (MNXM1; mnx:PROTON), H, charge 1, SMILES [H+]
- 4-methylmuconolactone (MNXM3182; chebi:57888), C7H7O4, charge -1, SMILES CC1(CC(=O)[O-])C=CC(=O)O1
- 3-methyl-cis,cis-muconic acid (MNXM4989; chebi:28958), C7H8O4, charge 0, SMILES CC(/C=C\C(=O)O)=C/C(=O)O
EC numbers: 5.5.1.1 (muconate cycloisomerase); 5.5.1.7 (chloromuconate cycloisomerase)

The same reaction in each source database:
- KEGG R05300 (4-methylmuconolactone lyase (decyclizing)): 4-Methylmuconolactone <=> 3-Methyl-cis,cis-hexadienedioate
- MetaCyc RXN-10081: 4-methylmuconolactone <=> 3-methyl-cis,cis-muconate + H+
- ModelSEED rxn03612 (4-Methylmuconolactone lyase (decyclizing); R05300): 4-Methylmuconolactone = H+ + 3-Methyl-cis,cis-muconate
